Tas2r130 (MGI:MGI:2681278)
GO-CAM causal activity model. Organism: Mus musculus.

Annotated activities:
- Tas2r130 acts causally upstream of or within detection of chemical stimulus involved in sensory perception of bitter taste [PMID 11854532]